A glycan

Properties
  Mass: 504.4
  Composition: (Gal)1 (Glc)2

The glycan described above: (Gal)1 (Glc)2
KEGG glycan G09226

Cross-references
  CCSD
  GlyTouCan: G91462QM
  JCGGDB: JCGG-STR014574
